2310075C17Rik (MGI:MGI:1917444)
Organism: Mus musculus
Type: Gene Ontology causal activity model

Annotated activities:
- 2310075C17Rik acts causally upstream of or within response to wounding [expression pattern: PMID 24917243]